Relations of Homo sapiens MSN in Comparative Toxicogenomics Database, through Pathway Commons
Gene-to-gene relations here were derived automatically, often by joining two papers through a shared chemical. They need not mean that one gene acts on the other.

MSN has its expression controlled by FGF2 [PMID 37664457]; TGFB1 [PMID 30165855].
MSN has its state changed by AQP7 [PMID 11972053, 32406909]; AQP9 [PMID 11972053, 19341753, 32406909]; AS3MT [PMID 28537708, 32406909]; CTSL [PMID 23968587, 32406909]; FLOT1 [PMID 22669515, 25895662]; FLOT2 [PMID 22669515, 25895662]; GSTO1 [PMID 16930657, 32406909]; PNP [PMID 12928150, 19248796, 32406909]; SLCO1B1 [PMID 16479312, 32406909].
MSN is affected by 1-chloro-2,4-dinitrobenzene; 17beta-estradiol [PMID 30165855]; 2,4,6-tribromophenol [PMID 31675489]; 4,4'-sulfonyldiphenol [PMID 30616060, 34186270]; Arsenic Trioxide [PMID 25419056]; Bisphenol B [PMID 34186270]; CGP 52608 [PMID 28238834]; FR900359 [PMID 37730182]; Rosiglitazone [PMID 19556978]; Selenium [PMID 19244175]; Vitamin E [PMID 19244175]; aristolochic acid A [PMID 33212167]; arsenite(3-) [PMID 32406909]; benzo[a]pyrene [PMID 27901495, 32234424, 32417428]; benzo[e]pyrene [PMID 30157460]; bisphenol A [PMID 31601247, 34186270, 35999755, 37664457]; bisphenol F [PMID 34186270]; butan-1-ol [PMID 29432896]; chloropicrin [PMID 26352163]; cisplatin [PMID 20540955]; copper(II) oxide [PMID 25470785]; cyclosporin A [PMID 20106945]; dicrotophos [PMID 28302478]; doxorubicin [PMID 29803840]; fulvestrant [PMID 31601247].
MSN is affected by iron dichloride [PMID 35984750]; ivermectin [PMID 32959892]; methapyrilene [PMID 30157460]; paracetamol [PMID 21420995]; quercitrin [PMID 25193878]; ribonucleotide; silicon dioxide [PMID 25895662]; sodium arsenite [PMID 34032870]; sunitinib [PMID 31533062]; tanespimycin [PMID 31370342]; tert-butyl hydroperoxide [PMID 15336504]; testosterone enanthate [PMID 17440010]; thimerosal [PMID 27188386]; triphenyltin analog [PMID 31634547]; valproic acid [PMID 29154799].
MSN is in a complex with G3BP1; RORA.